Pathway figure: Schematic representation of the chemotaxis system of E
Paper: Polarity of motility systems in Myxococcus xanthus. Emilia M.F. Mauriello, et al. Curr Opin Microbiol. ;10(6):624-629. PMC2170899, F3

Caption: Schematic representation of the chemotaxis system of E. coli and the Frz pathway of M. xanthus. The chemotaxis system of E. coli is composed of a transmembrane receptor (MCP) that receives signals from the periplasm; a methyltrasferase (CheR) and a methylesterase (CheB) that modulate the methylation state of the MCP; a histidine kinase (CheA) linked to the MCP through the helper protein CheW; a response regulator (CheY) that, once phosphorilated by CheA, can directly communicate with the flagellar motor; the phosphatase CheZ increases the spontaneous dephosphorilation of CheY to allow rapid signal termination. The stimulation from the periplasm leads, through the chemotaxis system, to the switch in the flagellar rotation so that E. coli cells can swim in the direction of nutrients. The Frz pathway of M. xanthus shares homology with the chemotaxis system of E. coli: FrzCD is a cytoplasmic MCP methylated and demethylated respectively by FrzF (CheR) and FrzG (CheB); FrzE is a fusion between a CheA (purple) and CheY (green) domain; FrzA and FrzB are CheW proteins; FrzZ is a fusion of two CheY domain. The Frz pathway regulates the frequency by which M. xanthus cells reverse the gliding direction to orientate in response to stimuli.
